Reaction: PMF (MNXM01) [side 1] + GMP (MNXM1101285) [side 1] = PMF (MNXM01) [side 2] + GMP (MNXM1101285) [side 2]
Mass and charge balanced. Transport between compartments.

The same reaction in each source database:
- BiGG: GMP C10H12N5O8P [cytosol] + H+ [cytosol] = GMP C10H12N5O8P [extracellular] + H+ [extracellular]
- ModelSEED: H+ [outside] + GMP [outside] = H+ [inside] + GMP [inside]

Names: GMP transport inout via proton symport; TRANS-RXNBWI-115572.ce.maizeexp.GMP_GMP; GMP transport in/out via proton symport; GMP transport via proton symport

Source identifiers: BiGG GMPt6, ModelSEED rxn05471
MetaNetX MNXR188151
